Isoquinoline alkaloid biosynthesis in Staphylococcus aureus
Subsystem of Staphylococcus aureus N315 (BioModels MODEL2007150001), a genome-scale metabolic model of Staphylococcus aureus. It holds 2 reactions and 2 genes.
The model assigns no subsystems; reactions are grouped by the KEGG pathway of their KEGG reaction, so a group may be only a fragment of its pathway.

- Morphine + NADP+ <=> Morphinone + NADPH + H+ in the cytosol. morphine:NAD(P)+ 6-oxidoreductase (EC 1.1.1.218, 1.1.1.247), no gene assigned.
- L-Tyrosine + 2-Oxoglutarate <=> 3-(4-Hydroxyphenyl)pyruvate + L-Glutamate in the cytosol. L-Tyrosine:2-oxoglutarate aminotransferase (EC 2.6.1.1, 2.6.1.5, 2.6.1.9, 2.6.1.57), encoded by SA0679 or SA2469.